TLK2 (Homo sapiens): relations recorded in HumanCyc
Pathway Commons derived these pairs by rule from the database's reactions. Any PMIDs belong to those reactions, and may not test the pair.

TLK2 catalyses a step that follows the step catalysed by OGA [PMID 11788610].